Organism: Homo sapiens
Source: PhosphoSitePlus regulatory sites

Modified sites with a known effect (4):
- T162 phosphorylation: ERQEYVLtQQGFIYQ | function: intracellular localization | process: DNA repair, induced | PMID 34225780
- S212 phosphorylation: KNAGRDCsRRSSPVY | process: signaling pathway regulation | note: activation of Akt-signaling pathway, downregulation of EGFR | PMID 22142843
- S215 phosphorylation: GRDCSRRsSPVYVGR | function: molecular association, regulation | protein binding: 14-3-3 epsilon (induced) | PMID 16870138
- S216 phosphorylation: RDCSRRSsPVYVGRV | function: molecular association, regulation | process: signaling pathway regulation | protein binding: 14-3-3 epsilon (induced) | note: activation of Akt-signaling pathway, downregulation of EGFR | PMID 16870138; 22142843

Protein: TGM2 (transglutaminase 2)
Protein type: EC 2.3.2.13; KINASE; Transferase
UniProt: P21980
